A KEGG ortholog group

## Pathways
  Necroptosis (map04217)
  Osteoclast differentiation (map04380)
  Toll-like receptor signaling pathway (map04620)
  NOD-like receptor signaling pathway (map04621)
  JAK-STAT signaling pathway (map04630)
  Th1 and Th2 cell differentiation (map04658)
  Th17 cell differentiation (map04659)
  Toxoplasmosis (map05145)
  Hepatitis C (map05160)
  Hepatitis B (map05161)
  Measles (map05162)
  Influenza A (map05164)
  Human papillomavirus infection (map05165)
  Kaposi sarcoma-associated herpesvirus infection (map05167)
  Herpes simplex virus 1 infection (map05168)
  Epstein-Barr virus infection (map05169)
  Coronavirus disease - COVID-19 (map05171)

## Diseases
  Other well-defined immunodeficiency syndromes (H00107)
  Hyper-IgE syndrome (H01968)

## Functional classification
  KEGG Orthology (KO) > Brite Hierarchies > Protein families: metabolism > Protein kinases
  Enzymes > 2. Transferases > 2.7  Transferring phosphorus-containing groups > 2.7.10  Protein-tyrosine kinases > 2.7.10.2  non-specific protein-tyrosine kinase
  Protein kinases > Non-receptor tyrosine kinases > JAK family [OT]

The ortholog described above: non-receptor tyrosine-protein kinase TYK2
KEGG ortholog K11219
Symbol: TYK2
EC: 2.7.10.2

## Genes in model organisms
  Homo sapiens (human): TYK2
  Mus musculus (house mouse): Tyk2
  Rattus norvegicus (rat): Tyk2
  Danio rerio (zebrafish): tyk2

## Cross-references
  GO: 0004715

## References
  Firmbach-Kraft I et al. tyk2, prototype of a novel class of non-receptor tyrosine kinase genes. Oncogene 5:1329-36 (1990) PMID:2216457
  Colamonici O et al. Direct binding to and tyrosine phosphorylation of the alpha subunit of the type I interferon receptor by p135tyk2 tyrosine kinase. Mol Cell Biol 14:8133-42 (1994) PMID:7526154
